AMP salvage 2a, from adenosine (Mouse)
GO-CAM causal activity model. Organism: Mus musculus.
Sourced from: R-HSA-74217

Activities:
1. adenosine kinase activity, enabled by Adk [direct assay: PMID 819300]
   occurs in: cytosol [PMID 819300]
   part of: AMP salvage [PMID 819300]

Gene products: Adk